Relations of Homo sapiens LEMD1 in Comparative Toxicogenomics Database, through Pathway Commons
Pathway Commons computed the links between genes from records about chemicals. Many just mean that two genes share a chemical or a treatment in the cited papers.

LEMD1 has its expression controlled by NOG [PMID 27188386].
LEMD1 is affected by 17beta-estradiol [PMID 20660070]; BKM120 [PMID 36139627]; CGP 52608 [PMID 28238834]; FR900359 [PMID 37730182]; Lactic Acid [PMID 30851411]; acrylamide [PMID 32763439]; aristolochic acid A [PMID 33212167]; benzo[a]pyrene [PMID 27901495]; carbamazepine [PMID 25979313]; dorsomorphin [PMID 27188386]; entinostat [PMID 26272509, 27188386]; genistein [PMID 16705744]; hydroquinone [PMID 31256213]; malathion [PMID 37047231]; panobinostat [PMID 27188386]; perfluorohexanesulfonic acid [PMID 25812627]; perfluorononanoic acid [PMID 25812627]; perfluorooctane-1-sulfonic acid [PMID 25812627]; perfluorooctanoic acid [PMID 25812627]; phenobarbital [PMID 19084549]; phenylmercury acetate [PMID 27188386]; progesterone [PMID 20660070]; sodium dodecyl sulfate [PMID 31734321]; sotorasib [PMID 36139627]; trametinib [PMID 36139627].
LEMD1 is affected by trichostatin A [PMID 24935251, 26272509, 27188386]; valproic acid [PMID 23179753, 24935251, 25979313, 26272509, 27188386, 28001369].
LEMD1 is in a complex with RORA.